Curated chemical-gene interactions, Comparative Toxicogenomics Database
Organism: organism not stated

Interactions in context:
- the compound inhibits the reaction [1-Methyl-3-isobutylxanthine promotes the reaction [8-((4-chlorophenyl)thio)cyclic-3',5'-AMP results in decreased activity of KCNC2 protein]] (PMID 7643197)

Compound: N-(2-(methylamino)ethyl)-5-isoquinolinesulfonamide (MeSH C053177)
